Organism: Brucella canis (strain ATCC 23365 / NCTC 10854 / RM-666)

Member: Uronate isomerase, gene uxaC (BCAN_B0827), UniProt A9MC99, EC 5.3.1.12
  D-glucuronate = D-fructuronate [RHEA:13049]
  aldehydo-D-galacturonate = keto-D-tagaturonate [RHEA:27702]
  Evidence for the pathway: by sequence model
Member: Mannonate dehydratase, gene uxuA (BCAN_B0829), UniProt A9MCA1, EC 4.2.1.8
  D-mannonate = 2-dehydro-3-deoxy-D-gluconate + H2O [RHEA:20097]
  Cofactors: Fe(2+), Mn(2+)
  Function: Catalyzes the dehydration of D-mannonate.
  Evidence for the pathway: by sequence model

Pathway: pentose and glucuronate interconversion (carbohydrate metabolism) in Brucella canis (strain ATCC 23365 / NCTC 10854 / RM-666).
